Malonyl-CoA biosynthesis in Idiomarina loihiensis (strain ATCC BAA-735 / DSM 15497 / L2-TR)

Class: Lipid metabolism

Sub-pathway: malonyl-CoA from acetyl-CoA
Step 1 of 1: Acetyl-coenzyme A carboxylase carboxyl transferase subunit alpha, gene accA (IL1688), UniProt Q5QZP1, EC 2.1.3.15
  N(6)-carboxybiotinyl-L-lysyl-[protein] + acetyl-CoA = N(6)-biotinyl-L-lysyl-[protein] + malonyl-CoA [RHEA:54728]
  Location: Cytoplasm
  Function: Component of the acetyl coenzyme A carboxylase (ACC) complex. First, biotin carboxylase catalyzes the carboxylation of biotin on its carrier protein (BCCP) and then the CO(2) group is transferred by the carboxyltransferase to acetyl-CoA to form malonyl-CoA.
  Evidence for the pathway: by sequence model
Step 1 of 1: Acetyl-coenzyme A carboxylase carboxyl transferase subunit beta, gene accD (IL1016), UniProt Q5QUD9, EC 2.1.3.15
  N(6)-carboxybiotinyl-L-lysyl-[protein] + acetyl-CoA = N(6)-biotinyl-L-lysyl-[protein] + malonyl-CoA [RHEA:54728]
  Cofactors: Zn(2+)
  Location: Cytoplasm
  Evidence for the pathway: by sequence model
